Reaction: NADH + H+ + Keto-D-fructose <-> NAD+ + D-Sorbitol (SABIO-RK)

Homo sapiens: L-iditol 2-dehydrogenase (EC 1.1.1.14).
  NADH + H+ + Keto-D-fructose => NAD+ + D-Sorbitol; rate law Michaelis-Menten; recombinant; pH 7.1, 25 °C; concentration(NADH) 0.0005 M, Km(Keto-D-fructose) 0.0022 M, concentration(unknown compound) 2e-09 M